A human signalling or metabolic network element (an asterisk marks a variant)

[Definition]
Cys+Glu -- (GCLC+GCLM) >> GSS -> GSH -- GPX -> GSSG

[Steps]
Step 1: Cys+Glu (L-Cysteine+L-Glutamate) is converted or moved to GSH (Glutathione) by (GCLC+GCLM), then GSS.
Step 2: GSH is converted or moved to GSSG (Glutathione disulfide) by GPX (GPX1, GPX2, GPX3, GPX4, GPX5, GPX6, GPX7, GPX8).

[Metabolites]
  L-Cysteine (C00097)
  L-Glutamate (C00025)
  Glutathione (C00051)
  Glutathione disulfide (C00127)

[Genes]
  GCLC; glutamate-cysteine ligase catalytic subunit (GeneID 2729)
  GCLM; glutamate-cysteine ligase modifier subunit (GeneID 2730)
  GSS; glutathione synthetase (GeneID 2937)
  GPX1; glutathione peroxidase 1 (GeneID 2876)
  GPX2; glutathione peroxidase 2 (GeneID 2877)
  GPX3; glutathione peroxidase 3 (GeneID 2878)
  GPX4; glutathione peroxidase 4 (GeneID 2879)
  GPX5; glutathione peroxidase 5 (GeneID 2880)
  GPX6; glutathione peroxidase 6 (GeneID 257202)
  GPX7; glutathione peroxidase 7 (GeneID 2882)
  GPX8; glutathione peroxidase 8 (putative) (GeneID 493869)

Name of this network: Glutathione biosynthesis
KEGG network element N01589, Homo sapiens
Type: Reference

[Network maps]
  Glutathione biosynthesis (nt06026)
  Ferroptosis (nt06525)

[Pathways]
  Glutathione metabolism (hsa00480)
  Ferroptosis (hsa04216)

[References]
  Chen X et al. Ferroptosis: machinery and regulation. Autophagy 17:2054-2081 (2021) doi:10.1080/15548627.2020.1810918
  Fang X et al. The molecular and metabolic landscape of iron and ferroptosis in cardiovascular disease. Nat Rev Cardiol 20:7-23 (2023) doi:10.1038/s41569-022-00735-4
  Kang YP et al. Non-canonical Glutamate-Cysteine Ligase Activity Protects against Ferroptosis. Cell Metab 33:174-189.e7 (2021) doi:10.1016/j.cmet.2020.12.007
